Pathway: selenocysteinyl-tRNA(Sec) biosynthesis
Organism: Ligilactobacillus salivarius (strain UCC118) (Lactobacillus salivarius)

Class: Aminoacyl-tRNA biosynthesis

Sub-pathway: L-seryl-tRNA(Sec) from L-serine and tRNA(Sec)
Step 1 of 1: Serine--tRNA ligase, gene serS (LSL_0189), UniProt Q1WVB3, EC 6.1.1.11
  tRNA(Ser) + L-serine + ATP = L-seryl-tRNA(Ser) + AMP + diphosphate + H(+) [RHEA:12292]
  tRNA(Sec) + L-serine + ATP = L-seryl-tRNA(Sec) + AMP + diphosphate + H(+) [RHEA:42580]
  Location: Cytoplasm
  Evidence for the pathway: by sequence model
